Equation: Co(I)-[trimethylamine-specific corrinoid protein] + trimethylamine + H(+) = methyl-Co(III)-[trimethylamine-specific corrinoid protein] + dimethylamine
Left side:
- Co(I)-[trimethylamine-specific corrinoid protein]: GENERIC:11124; reactive part Co(+) (CHEBI:85033)
- trimethylamine [trimethylammonium]: CHEBI:58389; formula C3H10N, charge 1; SMILES C[NH+](C)C
- H(+) [hydron]: CHEBI:15378; formula H, charge 1; SMILES [H+]
Right side:
- methyl-Co(III)-[trimethylamine-specific corrinoid protein]: GENERIC:11126; reactive part methyl-Co(III) (CHEBI:85035)
- dimethylamine [dimethylaminium]: CHEBI:58040; formula C2H8N, charge 1; SMILES C[NH2+]C
Reaction SMILES (left to right): [Co+].C[NH+](C)C.[H+]>>C[Co+2].C[NH2+]C
Status: approved, chemically balanced.

Enzymes curated in Swiss-Prot (10 proteins, 8 organisms):
- Methanosarcina barkeri: mttB (O93658; experimental; PMID:9006042)
- Desulfitobacterium hafniense (strain DSM 10664 / DCB-2): Dhaf_4869 (Q18TV3)
- Desulfitobacterium hafniense (strain Y51): DSY4970/DSY4969 (Q24MI3)
- Methanococcoides burtonii (strain DSM 6242 / NBRC 107633 / OCM 468 / ACE-M): mttB (Q12TR2)
- Methanosarcina acetivorans (strain ATCC 35395 / DSM 2834 / JCM 12185 / C2A): mttB2 (Q8TS73); mttB1 (Q8TTA9)
- Methanosarcina barkeri (strain Fusaro / DSM 804): mttB (P0C0W7)
- Methanosarcina mazei (strain ATCC BAA-159 / DSM 3647 / Goe1 / Go1 / JCM 11833 / OCM 88) (Methanosarcina frisia): mttB1 (P58973); mttB2 (P58974)
- Methanosarcina thermophila: mttB (Q9P995)

Literature: PMID:15450490, PMID:9006042

Enzyme classification: EC 2.1.1.250, [trimethylamine--corrinoid protein] Co-methyltransferase
Gene Ontology function: GO:0043834 trimethylamine methyltransferase activity
Cross-references: MetaCyc RXN-8102; KEGG R10016
Comment: As the precise nature of the cobalamin present in the corrinoid protein is not known, it has not been included in the reactive part of the macromolecule.
Rhea entry RHEA:39287.
